Left side:
- L-glutamyl-[protein]: GENERIC:10208; reactive part L-glutamate residue (CHEBI:29973)
- NAD(+) [NAD(1−)]: CHEBI:57540; formula C21H26N7O14P2, charge -1; SMILES NC(=O)c1ccc[n+]([C@@H]2O[C@H](COP(=O)([O-])OP(=O)([O-])OC[C@H]3O[C@@H](n4cnc5c(N)ncnc54)[C@H](O)[C@@H]3O)[C@@H](O)[C@H]2O)c1
Right side:
- 5-O-(ADP-D-ribosyl)-L-glutamyl-[protein]: GENERIC:15089; reactive part 5-O-(ADP-D-ribosyl)-L-glutamate residue (CHEBI:142540)
- nicotinamide: CHEBI:17154; formula C6H6N2O, charge 0; SMILES NC(=O)c1cccnc1
Reaction SMILES (left to right): *N[C@@H](CCC(=O)[O-])C(*)=O.NC(=O)C1=CC=C[N+]([C@@H]2O[C@H](COP(=O)([O-])OP(=O)([O-])OC[C@H]3O[C@@H](N4C=NC5=C4N=CN=C5N)[C@H](O)[C@@H]3O)[C@@H](O)[C@H]2O)=C1>>*N[C@@H](CCC(=O)OC1O[C@H](COP(=O)([O-])OP(=O)([O-])OC[C@H]2O[C@@H](N3C=NC4=C3N=CN=C4N)[C@H](O)[C@@H]2O)[C@@H](O)[C@H]1O)C(*)=O.NC(=O)C1=CC=CN=C1
Status: approved, chemically balanced.

Enzymes curated in Swiss-Prot (51 proteins, 18 organisms):
- Homo sapiens (Human): TNKS, Poly [ADP-ribose] polymerase tankyrase-1 (O95271; physiological direction left-to-right; curator inference); PARP1, Poly [ADP-ribose] polymerase 1 (P09874; physiological direction left-to-right; experimental; PMID:19764761, PMID:25043379, PMID:27256882, PMID:40913147); PARP15, Protein mono-ADP-ribosyltransferase PARP15 (Q460N3; physiological direction left-to-right; by similarity); PARP14, Protein mono-ADP-ribosyltransferase PARP14 (Q460N5; physiological direction left-to-right; experimental; PMID:27796300); PARP10, Protein mono-ADP-ribosyltransferase PARP10 (Q53GL7; physiological direction left-to-right; experimental; PMID:18851833, PMID:25043379); TIPARP, Protein mono-ADP-ribosyltransferase TIPARP (Q7Z3E1; experimental; PMID:30373764); PARP16, Protein mono-ADP-ribosyltransferase PARP16 (Q8N5Y8; physiological direction left-to-right; experimental; PMID:25043379, PMID:34314702); TNKS2, Poly [ADP-ribose] polymerase tankyrase-2 (Q9H2K2; physiological direction left-to-right; curator inference); PARP11, Protein mono-ADP-ribosyltransferase PARP11 (Q9NR21; physiological direction left-to-right; experimental; PMID:25043379); PARP2, Poly [ADP-ribose] polymerase 2 (Q9UGN5; physiological direction left-to-right; experimental; PMID:25043379); PARP4, Protein mono-ADP-ribosyltransferase PARP4 (Q9UKK3; curator inference); PARP3, Protein mono-ADP-ribosyltransferase PARP3 (Q9Y6F1; physiological direction left-to-right; experimental; PMID:20064938, PMID:25043379, PMID:27530147)
- Mus musculus (Mouse): Parp4, Protein mono-ADP-ribosyltransferase PARP4 (E9PYK3; by similarity); Parp2, Poly [ADP-ribose] polymerase 2 (O88554; by similarity); Parp1, Poly [ADP-ribose] polymerase 1 (P11103; physiological direction left-to-right; experimental; PMID:32822587); Parp14, Protein mono-ADP-ribosyltransferase PARP14 (Q2EMV9; physiological direction left-to-right; experimental; PMID:27796300); Tnks2, Poly [ADP-ribose] polymerase tankyrase-2 (Q3UES3; physiological direction left-to-right; curator inference); Parp3, Protein mono-ADP-ribosyltransferase PARP3 (Q3ULW8; by similarity); Tnks, Poly [ADP-ribose] polymerase tankyrase-1 (Q6PFX9; curator inference); Parp16, Protein mono-ADP-ribosyltransferase PARP16 (Q7TMM8; by similarity); Tiparp, Protein mono-ADP-ribosyltransferase TIPARP (Q8C1B2; by similarity); Parp11, Protein mono-ADP-ribosyltransferase PARP11 (Q8CFF0; by similarity); Parp10, Protein mono-ADP-ribosyltransferase PARP10 (Q8CIE4; by similarity)
- Arabidopsis thaliana (Mouse-ear cress): PARP2, Poly [ADP-ribose] polymerase 2 (Q11207; by similarity); PARP3, Protein ADP-ribosyltransferase PARP3 (Q9FK91; by similarity); PARP1, Poly [ADP-ribose] polymerase 1 (Q9ZP54; by similarity)
- Bos taurus (Bovine): PARP1, Poly [ADP-ribose] polymerase 1 (P18493; physiological direction left-to-right; by similarity)
- Caenorhabditis elegans: parp-2, Poly [ADP-ribose] polymerase 2 (Q09525; physiological direction left-to-right; curator inference); parp-1, Poly [ADP-ribose] polymerase 1 (Q9N4H4; physiological direction left-to-right; curator inference); tank-1, Poly [ADP-ribose] polymerase tankyrase (Q9TXQ1; physiological direction left-to-right; curator inference)
- Cricetulus griseus (Chinese hamster) (Cricetulus barabensis griseus): PARP1, Poly [ADP-ribose] polymerase 1 (Q9R152; physiological direction left-to-right; by similarity)
- Danio rerio (Zebrafish) (Brachydanio rerio): parp1, Poly [ADP-ribose] polymerase 1 (Q5RHR0; physiological direction left-to-right; by similarity)
- Dictyostelium discoideum (Social amoeba): DDB_G0278045, Probable poly [ADP-ribose] polymerase DDB_G0278045 (Q54YW4; curator inference)
- Drosophila melanogaster (Fruit fly): Parp16, Protein mono-ADP-ribosyltransferase Parp16 (A1ZAG4; by similarity); Parp1, Poly [ADP-ribose] polymerase 1 (P35875; by similarity); Tnks, Poly [ADP-ribose] polymerase tankyrase (Q9VBP3; physiological direction left-to-right; curator inference)
- Gallus gallus (Chicken): PARP3, Protein mono-ADP-ribosyltransferase PARP3 (E1BSI0; physiological direction left-to-right; by similarity); PARP1, Poly [ADP-ribose] polymerase 1 (P26446; physiological direction left-to-right; by similarity)
- Glycine max (Soybean) (Glycine hispida): PARP3, Protein ADP-ribosyltransferase PARP3 (Q9SWB4; by similarity)
- Medicago truncatula (Barrel medic) (Medicago tribuloides): PARP3, Protein ADP-ribosyltransferase PARP3 (Q1SGF1; by similarity)
- Oncorhynchus masou (Cherry salmon) (Masu salmon): parp1, Poly [ADP-ribose] polymerase 1 (Q08824; physiological direction left-to-right; by similarity)
- Oryza sativa subsp. japonica (Rice): PARP3, Protein ADP-ribosyltransferase PARP3 (Q0E0Q3; by similarity); PARP2-B, Poly [ADP-ribose] polymerase 2-B (Q0JMY1; by similarity); PARP2-A, Poly [ADP-ribose] polymerase 2-A (Q5Z8Q9; by similarity); PARP1, Poly [ADP-ribose] polymerase 1 (Q7EYV7; by similarity)
- Rattus norvegicus (Rat): Parp1, Poly [ADP-ribose] polymerase 1 (P27008; physiological direction left-to-right; by similarity); Parp16, Protein mono-ADP-ribosyltransferase PARP16 (Q5U2Q4; by similarity)
- Sarcophaga peregrina (Flesh fly) (Boettcherisca peregrina): Poly [ADP-ribose] polymerase 1 (Q11208; by similarity)
- Xenopus laevis (African clawed frog): parp1, Poly [ADP-ribose] polymerase 1 (P31669; physiological direction left-to-right; by similarity)
- Zea mays (Maize): PARP2, Poly [ADP-ribose] polymerase 2 (O50017; by similarity); PARP1, Poly [ADP-ribose] polymerase 1 (Q9ZSV1; by similarity)

Literature: PMID:25043379

These participants make up RHEA:58224: L-glutamyl-[protein] + NAD(+) = 5-O-(ADP-D-ribosyl)-L-glutamyl-[protein] + nicotinamide
Gene Ontology function: GO:0140807 NAD+-protein-glutamate ADP-ribosyltransferase activity
